Organism: Salmonella typhimurium (strain LT2 / SGSC1412 / ATCC 700720)

Sub-pathway: glutathione from L-cysteine and L-glutamate
Step 1 of 2: Glutamate--cysteine ligase, gene gshA (STM2818), UniProt O68838, EC 6.3.2.2
  L-cysteine + L-glutamate + ATP = gamma-L-glutamyl-L-cysteine + ADP + phosphate + H(+) [RHEA:13285]
Step 2 of 2: Glutathione synthetase, gene gshB (STM3095), UniProt P58580, EC 6.3.2.3
  gamma-L-glutamyl-L-cysteine + glycine + ATP = glutathione + ADP + phosphate + H(+) [RHEA:13557]
  Cofactors: Mg(2+), Mn(2+)
  Evidence for the pathway: by sequence model

Pathway: glutathione biosynthesis (sulfur metabolism) in Salmonella typhimurium (strain LT2 / SGSC1412 / ATCC 700720).
